Organism: Homo sapiens
Source: CollecTRI2
Regulator class: candidate transcription cofactor
Content: signed links from curated resources and from text mining of abstracts (ExTRI2); counts in brackets are statements of an increase or a decrease

Activated targets (5):
- ANKRD1 (ankyrin repeat domain 1): ExTRI2; PMID 15958514
- ITGA5 (integrin subunit alpha 5): ExTRI2; PMID 31119084
- AKT1 (AKT serine/threonine kinase 1): ExTRI2; PMID 31119084
- PTK2 (protein tyrosine kinase 2): ExTRI2; PMID 31119084
- ITGB1 (integrin subunit beta 1): ExTRI2; PMID 31119084

Repressed targets (8):
- CCND1 (cyclin D1): ExTRI2; PMID 29344289
- CCNE2 (cyclin E2): ExTRI2; PMID 29344289
- CDKN1A (cyclin dependent kinase inhibitor 1A): ExTRI2 (0 up, 3 down); PMID 20587334
- CRYAB (crystallin alpha B): ExTRI2 (2 up, 2 down); PMID 34000384, 33666830, 36110098
- ESR1 (estrogen receptor 1): ExTRI2; PMID 25655704
- NPPA (natriuretic peptide A): ExTRI2; PMID 15958514
- TP53 (tumor protein p53): ExTRI2 (0 up, 3 down); PMID 20587334
- VEGFA (vascular endothelial growth factor A): ExTRI2 (0 up, 2 down); PMID 34975330

Targets with no sign in the literature, given a positive sign by the database's default rules (6):
- ITGA1 (integrin subunit alpha 1): ExTRI2; PMID 29788015
- ITGA2 (integrin subunit alpha 2): ExTRI2; PMID 29788015
- ITGA4 (integrin subunit alpha 4): ExTRI2; PMID 29788015
- ITGAV (integrin subunit alpha V): ExTRI2; PMID 29788015
- ITGB4 (integrin subunit beta 4): ExTRI2; PMID 29788015
- TGFB1 (transforming growth factor beta 1): ExTRI2; PMID 36110098

Regulator: LBH (LBH regulator of Wnt signaling pathway)
